Organism: Yersinia pseudotuberculosis serotype O:3 (strain YPIII)

Sub-pathway: glycerone phosphate from L-rhamnose
Step 1 of 3: L-rhamnose isomerase, gene rhaA (YPK_3846), UniProt B1JNC9, EC 5.3.1.14
  L-rhamnopyranose = L-rhamnulose [RHEA:23160]
  Cofactors: Mn(2+)
  Location: Cytoplasm
  Evidence for the pathway: by sequence model
Step 3 of 3: Rhamnulose-1-phosphate aldolase, gene rhaD (YPK_3847), UniProt B1JND0, EC 4.1.2.19
  L-rhamnulose 1-phosphate = (S)-lactaldehyde + dihydroxyacetone phosphate [RHEA:19689]
  Cofactors: Zn(2+)
  Location: Cytoplasm
  Function: Catalyzes the reversible cleavage of L-rhamnulose-1-phosphate to dihydroxyacetone phosphate (DHAP) and L-lactaldehyde.
  Evidence for the pathway: by sequence model

Pathway: L-rhamnose degradation (carbohydrate degradation) in Yersinia pseudotuberculosis serotype O:3 (strain YPIII).
